Transcription factor: EWSR1 (EWS RNA binding protein 1)
Species: Homo sapiens
Database: OmniPath curated transcription factor targets

Targets, with the resources that list them (9):
- POU4F1 (POU class 4 homeobox 1): CollecTRI, ExTRI, TRRUST; PMID 15021903, 15147979
- PHLDA1 (pleckstrin homology like domain family A member 1): CollecTRI, TRRUST; PMID 22323082
- TGFBR2 (transforming growth factor beta receptor 2): CollecTRI, ExTRI, TRRUST; PMID 10508522, 10749119, 14534527
- MITF (melanocyte inducing transcription factor): CollecTRI, TRRUST; PMID 12966428
- CCK (cholecystokinin): CollecTRI, TRRUST; PMID 17438102
- ATF1 (activating transcription factor 1): CollecTRI, ExTRI, TRRUST; PMID 12527906, 9569031
- NR0B1 (nuclear receptor subfamily 0 group B member 1): CollecTRI, ExTRI, TRRUST; PMID 16206264, 18591936, 18626011
- EGR2 (early growth response 2): CollecTRI, TRRUST; PMID 22327514
- TERT (telomerase reverse transcriptase): CollecTRI, ExTRI, TRRUST; PMID 14678994
